A compound

Properties
Formula: C10H15N4O14P3
Exact mass: 507.9798
Mol weight: 508.17

Reactions
ATP + H2O <=> this compound + Ammonia (R00088, EC 3.5.4.17, 3.5.4.18)
this compound + H2O <=> IDP + Orthophosphate (R00719, EC 3.6.1.5, 3.6.1.73)
this compound + H2O <=> IMP + Diphosphate (R00720, EC 3.6.1.66, 3.6.1.8)
ATP + IDP <=> ADP + this compound (R00722, EC 2.7.4.6)
Inosine 5'-tetraphosphate + H2O <=> this compound + Orthophosphate (R00723, EC 3.6.1.14)
this compound + Pyruvate <=> IDP + Phosphoenolpyruvate (R00724, EC 2.7.1.40)
this compound + D-Glucose <=> IDP + D-Glucose 6-phosphate (R00725, EC 2.7.1.1)
this compound + Oxaloacetate <=> IDP + Phosphoenolpyruvate + CO2 (R00726, EC 4.1.1.32)
this compound + Succinate + CoA <=> IDP + Orthophosphate + Succinyl-CoA (R00727, EC 6.2.1.4)
this compound + D-Fructose 6-phosphate <=> IDP + D-Fructose 1,6-bisphosphate (R00770, EC 2.7.1.11)
this compound + D-Fructose <=> IDP + D-Fructose 6-phosphate (R00876, EC 2.7.1.1)
this compound + D-Mannose <=> IDP + D-Mannose 6-phosphate (R01327, EC 2.7.1.1)
this compound + D-Glucosamine <=> IDP + D-Glucosamine 6-phosphate (R01964, EC 2.7.1.1)
this compound + Itaconate + CoA <=> IDP + Orthophosphate + Itaconyl-CoA (R02406, EC 6.2.1.4)
this compound + D-Hexose <=> IDP + D-Hexose 6-phosphate (R02849, EC 2.7.1.1)
this compound + D-Sorbitol <=> IDP + Sorbitol 6-phosphate (R02867, EC 2.7.1.1)
this compound + D-Tagatose 6-phosphate <=> IDP + D-Tagatose 1,6-bisphosphate (R03239, EC 2.7.1.11)

Pathways
Purine metabolism (map00230)
Metabolic pathways (map01100)
Nucleotide metabolism (map01232)

Classification
Glycosides > N-glycosides

This compound is ITP.
KEGG compound C00081
Also called: Inosine 5'-triphosphate; Inosine triphosphate; Inosine tripolyphosphate

Cross-references
CAS: 132-06-9
PubChem: 3381
ChEBI: 16039
PDB-CCD: CZU[PDBj] ITT[PDBj]
J-GLOBAL: J38.562J
